chlormidazole
Cricetulus griseus, Comparative Toxicogenomics Database, MeSH C006971

Interactions in context:
- chlormidazole inhibits the reaction [Doxycycline results in increased activity of RORC protein] (PMID 30818834)
